Organisms with evidence: Quercus robur, Quercus rubra, Rhus typhina, Tellima grandiflora
Source: MetaCyc
The source copy stores no step order; order and directions below are inferred from shared metabolites.

Reactions in order:
1. UDP-α-D-glucose + gallate => 1-O-galloyl-β-D-glucose + UDP (EC 2.4.1.136)
   enzyme: gallate-1-β-glucosyltransferase, gene not recorded
   enzyme: gallate 1-β-glucosyltransferase, gene not recorded
   enzyme: gallate-1-beta-glucosyltransferase [Quercus robur], encoded by UGT84A13
2. 2 1-O-galloyl-β-D-glucose => 1-O,6-O-digalloyl-β-D-glucose + D-glucopyranose (EC 2.3.1.90)
   enzyme: β-glucogallin O-galloyltransferase, gene not recorded; inhibited by dithioerythritol, 2-mercaptoethanol
3. 1-O,6-O-digalloyl-β-D-glucose + 1-O-galloyl-β-D-glucose => 1,2,6-trikis-O-galloyl-β-D-glucose + D-glucopyranose (EC 2.3.1.-)
   enzyme: β-glucogallin dikisgalloylglucose O-galloyltransferase, gene not recorded; activated by 1,2,3,4,6-pentagalloylglucose
   follows step 1
4. 2 1-O,6-O-digalloyl-β-D-glucose => 1,2,6-trikis-O-galloyl-β-D-glucose + 6-O-galloylglucose (EC 2.3.1.-)
   enzyme: l,6-di-O-galloylglucose: 1,6-di-O-galloylglucose 2-O-galloyltransferase, gene not recorded; inhibited by 1,2,3,4,6-pentagalloylglucose
   follows step 2
5. 1,2,6-trikis-O-galloyl-β-D-glucose + 1-O-galloyl-β-D-glucose => 1,2,3,6-tetrakis-O-galloyl-β-D-glucose + D-glucopyranose (EC 2.3.1.-)
   enzyme: β-glucogallin trikisgalloylglucose O-galloyltransferase, gene not recorded
   follows step 1, 3
6. 1,2,3,6-tetrakis-O-galloyl-β-D-glucose + 1-O-galloyl-β-D-glucose => 1,2,3,4,6-pentagalloylglucose + D-glucopyranose (EC 2.3.1.143)
   enzyme: β-glucogallin tetrakisgalloylglucose O-galloyltransferase, gene not recorded
   follows step 1
7. 2 1,2,3,4,6-pentagalloylglucose + oxygen => 2 tellimagrandin II + 2 H2O (EC 1.10.3.-)
   enzyme: pentagalloylglucose: O2 oxidoreductase, gene not recorded; inhibited by hydrogen peroxide, glutathione, N2, azide, 2-mercaptoethanol
8. 4 tellimagrandin II + oxygen => 2 cornusiin E + 2 H2O (EC 1.10.3.-)
   enzyme: tellimagrandin II: O2 oxidoreductase, gene not recorded (protein tellimagrandin II O2 oxidoreductase subunit); inhibited by hydrogen cyanide, N2, glutathione, 2-mercaptoethanol, hydroxylamine, deferoxamine mesylate, hydrogen peroxide, CTAB
9. 1,2,3,4,6-pentagalloylglucose + 1-O-galloyl-β-D-glucose => 2-O-digalloyl-1,3,4,6-tetra-O-β-D-galloylglucose + D-glucopyranose (EC 2.3.1.-)
   no enzyme is linked to this step in the database
   follows step 1, 6
10. 2-O-digalloyl-1,3,4,6-tetra-O-β-D-galloylglucose + 1-O-galloyl-β-D-glucose => 2,3-O-digalloyl-1,4,6-tri-O-β-D-galloylglucose + D-glucopyranose (EC 2.3.1.-)
   enzyme: β-glucogallin: 2-O-digalloyl-1,2,4,6-tetra-O-galloylglucose O-galloyltransferase, gene not recorded (protein β-glucogallin: 3-O-trigalloyl-1,2,4,6-tetra-O-galloylglucose O-galloyltransferase)
   follows step 1
11. 2-O-digalloyl-1,3,4,6-tetra-O-β-D-galloylglucose + 1-O-galloyl-β-D-glucose => 2,4-O-digalloyl-1,3,6-tri-O-β-D-galloylglucose + D-glucopyranose (EC 2.3.1.-)
   enzyme: β-glucogallin: 2-O-digalloyl-1,3,4,6-tetra-O-β-D-galloylglucose O-galloyltransferase, gene not recorded (protein β-glucogallin: 3-O-trigalloyl-1,2,4,6-tetra-O-galloylglucose O-galloyltransferase)
   follows step 1, 9
12. 1,2,3,4,6-pentagalloylglucose + 1-O-galloyl-β-D-glucose => 3-O-digalloyl-1,2,4,6-tetra-O-β-D-galloylglucose + D-glucopyranose (EC 2.3.1.-)
   enzyme: β-glucogallin: 1,2,3,4,6-pentagalloyl-β-D-glucose (3-O-digalloyl)-galloyltransferase, gene not recorded (protein galloyltransferase C subunit)
   follows step 1, 6
13. 3-O-digalloyl-1,2,4,6-tetra-O-β-D-galloylglucose + 1-O-galloyl-β-D-glucose => 3-O-trigalloyl-1,2,4,6-tetra-O-β-D-galloylglucose + D-glucopyranose (EC 2.3.1.-)
   enzyme: β-glucogallin: 3-O-digalloyl-1,2,4,6-tetra-O-galloylglucose 3-O-galloyltransferase, gene not recorded
   enzyme: β-glucogallin: hexagalloylglucose 3-O-galloyltransferase, gene not recorded
   follows step 1
14. 1,2,3,4,6-pentagalloylglucose + 1-O-galloyl-β-D-glucose => 4-O-digalloyl-1,2,3,6-tetra-O-β-D-galloylglucose + D-glucopyranose (EC 2.3.1.-)
   enzyme: β-glucogallin: 1,2,3,4,6-pentagalloyl-β-D-glucose (4-O-digalloyl)-galloyltransferase, gene not recorded (protein β-glucogallin: 1,2,3,4,6-pentagalloyl-β-D-glucose (2,4-O-digalloyl)-galloyltransferase)
   follows step 1, 6
15. 4-O-digalloyl-1,2,3,6-tetra-O-β-D-galloylglucose + 1-O-galloyl-β-D-glucose => 2,4-O-digalloyl-1,3,6-tri-O-β-D-galloylglucose + D-glucopyranose (EC 2.3.1.-)
   enzyme: β-glucogallin:4-O-digalloyl-1,2,3,6-tetra-O-β-D-galloylglucose(2,4-O-digalloyl)-galloyltransferase, gene not recorded (protein β-glucogallin: 1,2,3,4,6-pentagalloyl-β-D-glucose (2,4-O-digalloyl)-galloyltransferase)
   follows step 1

Genes (1): UGT84A13

This is the pathway superpathway of hydrolyzable tannin biosynthesis

Identifier: PWY-5478
Pathway class: Hydrolyzable Tannin Biosynthesis
Sub-pathways: gallotannin biosynthesis; cornusiin E biosynthesis; pentagalloylglucose biosynthesis
Expected taxonomic range: Viridiplantae
References: PMID 14519822, 2757399, 12430027, 15206456, 8991956, 2148866, 11672728, 14599517, 12620341, 16153405

Summary:
General Background

Hydrolyzable tannins (HT), divided in the two subclasses gallotannins (see gallotannin biosynthesis) and ellagitannins (see cornusiin E biosynthesis) are derivatives of pentagalloylglucose (1,2,3,4,6-penta-O-galloyl-β-D-glucopyranose) [Niemetz00]. The category 'hydrolyzable tannins' is based on the classical definition of Freudenberg [Freudenberg20] who distinguished condensed tannins (also referred to as proanthocyanins; flavonoid origin) and hydrolysable tannins (esters of gallic acid with typically β-D-glucose). That class of compounds belongs to the more general 'plant polyphenols' (synonym vegetable tannins) which have been intensively studied in the last few decades (reviewed in [Haslam89] [PMID 15206456] [Haslam98].

The name 'tannin' derived from the pronounced property of these compounds to precipitate proteins which has been used over the centuries for the tannery procedure to produce endurable leather from raw hides. Beside that, hydrolyzable tannins have many antimicrobial, antioxidant and antitumor properties used in human health care [PMID 8991956] and apply the varying amount of astringency as food components/phytonutrients [PMID 14519822]. Hydrolyzable tannins are widely distributed among plants but differ with regard to gallotannins (more restricted occurence) and ellagitannins (broad occurence) [Haddock82].

The mono- to penta-substituted esters being generated on the biogenetic way towards pentagalloylglucose are also referred to as 'simple' galloylglucoses in contrast to the 'complex' galloylglucoses produced as the result of further galloylation of pentagalloylglucose [PMID 16153405]. However, that categorization does not indicate the tanning potential of the associated compounds.

About This Pathway

Pentagalloylglucose

The biosynthesis towards pentagalloylglucose displays a high specificity with a defined metabolic sequence. The first step is the formation of β-glucogallin (1-O-galloyl-β-D-glucopyranose) from gallic acid catalyzed by the UDPG-dependent gallate-1-β-glucosyltransferase [Gross82, Gross83a]. This compound does not only function as the common acyl acceptor throughout the pentagalloylglucose biosynthetic pathway but exerts in addition a dual role as acyl donor indicating the characteristic of an energy-rich 'activated' compound [Gross83].

The further galloylation follows the metabolic sequence 1,6-digalloylglucose [Schmidt87], 1,2,6-trigalloylglucose [Gross91], 1,2,3,6-tetragalloylglucose [Hagenah93] and finally 1,2,3,4,6-pentagalloylglucose [PMID 2757399]. The formation of 1,2,6-trigalloylglucose may also occur using an alternative route [Denzel91].

Ellagitannins

The oxidative steps from pentagalloylglucose to the dimeric cornusiin E via the monomeric ellagiotannin tellimagrandin II are catalyzed by two enzymes that belong to the group of p-diphenol: O2-oxidoreductases (EC 1.10.3.2) also known as 'laccases' [Niemetz01a] [PMID 12620341] [PMID 14599517]. The enzymes catalyzes the sterespecific phenolic coupling to produce the (S)-stereoconfiguration as observed in tellimagrandin II and cornusiin E, respectively.

Gallotannins

The experimental data clearly indicate that the impressive number of gallotannins is produced following one general reaction type. Five enzymes catalyze the progressive galloylation of pentagalloylglucose towards penta-, hexa- and heptagalloylglucoses and even higher substituted galloylglucoses [PMID 2148866]. Although the enzymes are not very specific towards their substrates it was found on the basis of calculated catalytic efficiency that each of them had a preferred substrate (and major product) and therefore operates along a mainstream metabolic sequence [PMID 16153405]. Those five galloyltransferases identified in sumac (also called galloyltransferase A to E) have been demonstrated to catalyze the various heptagalloylglucoses in this plant [PMID 11672728, 12430027].
